Reaction: lipid A-core oligosaccharide (E. coli K-12 core type) [side 1] + H(+) [side 2] + ADP [side 2] + phosphate [side 2] = lipid A-core oligosaccharide (E. coli K-12 core type) [side 2] + ATP [side 2] + H2O [side 2]
Mass and charge balanced. Transport between compartments.

The same reaction in each source database:
- MetaCyc: lipid A-core oligosaccharide (E. coli K-12 core type) [inside] + ATP [inside] + H2O [inside] => lipid A-core oligosaccharide (E. coli K-12 core type) [outside] + ADP [inside] + phosphate [inside] + H+ [inside]

Names: ABC-type lipid A-core oligosaccharide transporter
EC numbers: 7.5.2.6 (ABC-type lipid A-core oligosaccharide transporter)
Source identifiers: MetaCyc TRANS-RXN-498
MetaNetX MNXR200715
